Pathway: peptidoglycan recycling
Organism: Rippkaea orientalis (strain PCC 8801 / RF-1) (Cyanothece sp. (strain PCC 8801))

Class: Cell wall biogenesis

Member: Anhydro-N-acetylmuramic acid kinase, gene anmK (PCC8801_2235), UniProt B7K165, EC 2.7.1.170
  1,6-anhydro-N-acetyl-beta-muramate + ATP + H2O = N-acetyl-D-muramate 6-phosphate + ADP + H(+) [RHEA:24952]
  Function: Catalyzes the specific phosphorylation of 1,6-anhydro-N-acetylmuramic acid (anhMurNAc) with the simultaneous cleavage of the 1,6-anhydro ring, generating MurNAc-6-P. Is required for the utilization of anhMurNAc either imported from the medium or derived from its own cell wall murein, and thus plays a role in cell wall recycling.
  Evidence for the pathway: by sequence model
